FOXA transcription factor networks

Organism: Homo sapiens
Source: NCI-Nature Pathway Interaction Database hnf3pathway

Steps (the source gives no order):

1.
Inputs: FOXA2
Takes place in: nucleus

2.
Inputs: FOXA1
Takes place in: nucleus

3.
Inputs: FOXA3
Takes place in: nucleus

Genes (3): FOXA1, FOXA2, FOXA3